Disrupted, Spermatogenesis and Sperm quality leads to decreased, Fertility
Key event relationship 3601, AOP-Wiki
Upstream event: Disrupted, Spermatogenesis and Sperm quality
Downstream event: decreased, Fertility

Part of:
- DBDPE-induced DNA strand breaks and LDH activity inhibition leading to population growth rate decline via energy metabolism disrupt and apoptosis (AOP 592)